RC complex, S-phase-specific
Homo sapiens, CORUM

CDK2 associates with the RC complex only during the S-phase of the cell cycle, but disappeares in the G2-phase. The RC complex shows DNA synthesis activity and also histone H1 kinase activity.

Synonyms: Replication competent complex, S-phase-specific
Functions: cell cycle checkpoint signaling; DNA binding; nucleus; chromosome; DNA replication; histone kinase activity
Cell line: HeLa cells
Purification: anti bait coimmunoprecipitation; cosedimentation through density gradient; molecular sieving
Reference: PMID 12006500

Subunits (23):
- CCNA2 (cyclin A2): Cyclin-A2
- CDK2 (cyclin dependent kinase 2): Cyclin-dependent kinase 2
- LIG1 (DNA ligase 1): DNA ligase 1
- PARP1 (poly(ADP-ribose) polymerase 1): Poly [ADP-ribose] polymerase 1
- POLA1 (DNA polymerase alpha 1, catalytic subunit): DNA polymerase alpha catalytic subunit
- POLA2 (DNA polymerase alpha 2, accessory subunit): DNA polymerase alpha subunit B
- POLD1 (DNA polymerase delta 1, catalytic subunit): DNA polymerase delta catalytic subunit
- POLD2 (DNA polymerase delta 2, accessory subunit): DNA polymerase delta subunit 2
- POLD3 (DNA polymerase delta 3, accessory subunit): DNA polymerase delta subunit 3
- POLD4 (DNA polymerase delta 4, accessory subunit): DNA polymerase delta subunit 4
- POLE (DNA polymerase epsilon, catalytic subunit): DNA polymerase epsilon catalytic subunit A
- POLE2 (DNA polymerase epsilon 2, accessory subunit): DNA polymerase epsilon subunit 2
- POLE3 (DNA polymerase epsilon 3, accessory subunit): DNA polymerase epsilon subunit 3
- POLE4 (DNA polymerase epsilon 4, accessory subunit): DNA polymerase epsilon subunit 4
- RFC1 (replication factor C subunit 1): Replication factor C subunit 1
- RFC2 (replication factor C subunit 2): Replication factor C subunit 2
- RFC3 (replication factor C subunit 3): Replication factor C subunit 3
- RFC4 (replication factor C subunit 4): Replication factor C subunit 4
- RFC5 (replication factor C subunit 5): Replication factor C subunit 5
- RPA1 (replication protein A1): Replication protein A 70 kDa DNA-binding subunit
- RPA2 (replication protein A2): Replication protein A 32 kDa subunit
- RPA3 (replication protein A3): Replication protein A 14 kDa subunit
- TOP1 (DNA topoisomerase I): DNA topoisomerase 1
